Kinetic measurements of one enzymatic reaction
Homo sapiens: glucuronosyltransferase (EC 2.4.1.17).
  forward direction; rate law Michaelis-Menten; pH 7.5, 37 °C; Km(Zidovudine) 0.0014 ± 0.00017 M, Vmax 8.833e-09 ± 3.5e-10 mol s^-1 g^-1, concentration(Zidovudine) 0.0001 to 0.01 M, concentration(UDPglucuronate) 0.005 M, concentration(unknown compound) 0 to 1 mg/ml
  forward direction; rate law Michaelis-Menten; recombinant; pH 7.5, 37 °C; concentration(UDPglucuronate) 0.005 M, Km(Zidovudine) 0.00053 ± 3e-05 M, concentration(unknown compound) 0 to 1 mg/ml, concentration(Zidovudine) 0.0001 to 0.01 M, Vmax 1.533e-08 ± 1.667e-10 mol s^-1 g^-1
  forward direction; rate law Michaelis-Menten; recombinant; pH 7.5, 37 °C; concentration(unknown compound) 0 to 1 mg/ml, concentration(UDPglucuronate) 0.005 M, Vmax 6.5e-09 ± 1.667e-10 mol s^-1 g^-1, Km(Zidovudine) 0.00051 ± 4e-05 M, concentration(Zidovudine) 0.0001 to 0.01 M
Homo sapiens: glucuronosyltransferase (EC 2.4.1.17), UGT2B7 (P16662). Source: Evaluation of 3'-azido-3'-deoxythymidine, morphine, and codeine as probe substrates for UDP-glucuronosyltransferase 2B7 (UGT2B7) in human liver microsomes: specificity and influence of the UGT2B7*2 polymorphism (PMID 12920168).
  forward direction; tissue liver; rate law Michaelis-Menten; recombinant; pH 7.5, 37 °C; concentration(Zidovudine) 0.0001 to 0.01 M, Vmax 3.5e-09 ± 2e-10 mol s^-1 g^-1, concentration(UDPglucuronate) 0.005 M, concentration(unknown compound) 0 to 1 mg/ml, Km(Zidovudine) 0.00077 ± 0.00016 M

Reaction: UDPglucuronate + Zidovudine <-> UDP + 3'-Azido-3'-deoxythymidine beta-D-glucuronide (SABIO-RK)